tenm4 (ZFIN:ZDB-GENE-990714-20)
GO-CAM causal activity model. Organism: Danio rerio.

Annotated activities:
- tenm4 acts causally upstream of or within axon guidance [mutant phenotype: PMID 26188006]